Org 31710
Mus musculus, Comparative Toxicogenomics Database, MeSH C076196

Org 31710 results in increased expression of protein:
- Sumo1 (PMID 14500579)
